Category: Nectin
Organism: Homo sapiens
Source: UniProt family, family

Members (10):
1. CADM1, CADM2, CADM3, CADM4, CRTAM, NECTIN1, NECTIN2, NECTIN3, NECTIN4, PVR